# Kohlschutter-Tonz syndrome
KEGG disease H02058
Category: Nervous system disease

Kohlschutter-Tonz syndrome (KTS) is an autosomal recessive disease characterized by the combination of epilepsy, psychomotor regression, and amelogenesis imperfecta. It has been reported that KTS is caused by mutations in ROGDI, that plays an important role in neuronal development as well as amelogenesis.

Genes:
- ROGDI (rogdi atypical leucine zipper)

Classification:
- Human diseases in ICD-11 classification > 20 Developmental anomalies > Multiple developmental anomalies or syndromes > LD27  Syndromes with skin or mucosal anomalies as a major feature

Cross-references:
- ICD-11: LD27.0Y
- ICD-10: G40.8
- OMIM: 226750

References:
- Schossig A et al. Mutations in ROGDI Cause Kohlschutter-Tonz Syndrome. Am J Hum Genet 90:701-7 (2012) doi:10.1016/j.ajhg.2012.02.012
